One subsystem of iAF1260, a genome-scale metabolic model of Escherichia coli str. K-12 substr. MG1655: 130 reactions and 66 genes.

- 2',3'-Cyclic UMP + H2O -> 3 UMP + H+ in the periplasm. 2',3'-cyclic-nucleotide phosphodiesterase (UMP) (periplasm) (EC 3.1.4.16), encoded by cpdB [b4213]. Rhea 27879, 27881; KEGG R03538; MetaNetX MNXR94723.
- 3 UMP + H2O -> Phosphate + Uridine in the periplasm. 3'-nucleotidase (UMP) (periplasm) (EC 3.1.3.6), encoded by cpdB [b4213]. Rhea 27891, 27890; KEGG R01877; MetaNetX MNXR94932.
- 2',3'-Cyclic CMP + H2O -> 3 CMP + H+ in the periplasm. 2',3'-cyclic-nucleotide phosphodiesterase (CMP) (periplasm) (EC 3.1.4.16), encoded by cpdB [b4213]. Rhea 27882, 27884; KEGG R03929; MetaNetX MNXR94724.
- 3 CMP + H2O -> Cytidine + Phosphate in the periplasm. 3'-nucleotidase (CMP) (periplasm) (EC 3.1.3.6), encoded by cpdB [b4213]. Rhea 27895, 27897; KEGG R02370; MetaNetX MNXR94934.
- 2',3'-Cyclic AMP + H2O -> 3 AMP + H+ in the periplasm. 2',3'-cyclic-nucleotide phosphodiesterase (AMP) (periplasm) (EC 3.1.4.16), encoded by cpdB [b4213]. Rhea 27886, 27887; KEGG R03537; MetaNetX MNXR94722.
- 3 AMP + H2O -> Adenosine + Phosphate in the periplasm. 3'-nucleotidase (AMP) (periplasm) (EC 3.1.3.6), encoded by cpdB [b4213]. Rhea 27901, 27899; KEGG R01562; MetaNetX MNXR94935.
- 2',3'-Cyclic GMP + H2O -> Guanosine 3 phosphate + H+ in the periplasm. 2',3'-cyclic-nucleotide phosphodiesterase (GMP) (periplasm) (EC 3.1.4.16), encoded by cpdB [b4213]. Rhea 27858, 27860; KEGG R05135; MetaNetX MNXR94725.
- Guanosine 3 phosphate + H2O -> Guanosine + Phosphate in the periplasm. 3'-nucleotidase (GMP) (periplasm) (EC 3.1.3.6), encoded by cpdB [b4213]. Rhea 27864, 27865; KEGG R02148; MetaNetX MNXR94936.
- AMP + ATP <-> 2 ADP in the cytosol. Adenylate kinase (EC 2.7.4.3), encoded by adk [b0474]. Rhea 12975, 12973; KEGG R00127; MetaNetX MNXR95450.
- AMP + GTP <-> ADP + GDP in the cytosol. Adentylate kinase (GTP) (EC 2.7.4.10, 2.7.4.4), encoded by adk [b0474]. Rhea 29865, 29863; MetaNetX MNXR95452.
- ATP -> CAMP + Diphosphate in the cytosol. Adenylate cyclase (EC 4.6.1.1), encoded by cyaA [b3806]. Rhea 15389, 15390; KEGG R00089; MetaNetX MNXR95444.
- CAMP + H2O -> AMP + H+ in the cytosol. 3',5'-cyclic-nucleotide phosphodiesterase (EC 3.1.4.53, 3.1.4.17), encoded by dosP [b1489]. Rhea 25278, 25280; KEGG R00191; MetaNetX MNXR95886.
- ADPribose + H2O -> AMP + 2 H+ + Alpha-D-Ribose 5-phosphate in the cytosol. ADPribose diphosphatase (EC 3.6.1.13), encoded by nudE [b3397]. MetaNetX MNXR95480.
- AMP + H2O -> Adenine + Alpha-D-Ribose 5-phosphate in the cytosol. AMP nucleosidase (EC 3.2.2.4), encoded by amn [b1982]. MetaNetX MNXR95827.
- Adenine + 5-Phospho-alpha-D-ribose 1-diphosphate -> AMP + Diphosphate in the cytosol. Adenine phosphoribosyltransferase (EC 2.4.2.8, 2.4.2.7), encoded by apt [b0469]. Rhea 16610, 16612; KEGG R00190; MetaNetX MNXR95482.
- Adenine + H2O + H+ -> Hypoxanthine + Ammonium in the cytosol. Adenine deaminase (EC 3.5.4.2), encoded by adeD [b3665]. Rhea 23690, 23689; KEGG R01244; MetaNetX MNXR95443.
- H2O + Hypoxanthine + Nicotinamide adenine dinucleotide -> H+ + Nicotinamide adenine dinucleotide - reduced + Xanthine in the cytosol. Hypoxanthine dehydrogenase (EC 1.17.1.4), encoded by xdhB [b2867] and xdhA [b2866] and xdhC [b2868]. Rhea 24671, 24672; KEGG R01768; MetaNetX MNXR100747.
- Phosphate + Xanthosine <-> Alpha-D-Ribose 1-phosphate + Xanthine in the cytosol. Purine-nucleoside phosphorylase (Xanthosine) (EC 2.4.2.1, 2.4.2.-), encoded by xapA [b2407]. Rhea 27639, 27638; KEGG R02297; MetaNetX MNXR103349.
- Adenosine + Phosphate <-> Adenine + Alpha-D-Ribose 1-phosphate in the cytosol. Purine-nucleoside phosphorylase (Adenosine) (EC 2.4.2.1), encoded by deoD [b4384]. Rhea 27644, 27645; KEGG R01561; MetaNetX MNXR103343.
- Deoxyadenosine + Phosphate <-> 2-Deoxy-D-ribose 1-phosphate + Adenine in the cytosol. Purine-nucleoside phosphorylase (Deoxyadenosine) (EC 2.4.2.1), encoded by deoD [b4384]. Rhea 27743, 27742; KEGG R02557; MetaNetX MNXR103344.
- Deoxyuridine + Phosphate <-> 2-Deoxy-D-ribose 1-phosphate + Uracil in the cytosol. Deoxyuridine phosphorylase (EC 2.4.2.3, 2.4.2.1, 2.4.2.4, 2.4.2.2), encoded by deoA [b4382] or deoD [b4384]. Rhea 22825, 22824; KEGG R02484; MetaNetX MNXR97818.
- Deoxyguanosine + Phosphate <-> 2-Deoxy-D-ribose 1-phosphate + Guanine in the cytosol. Purine-nucleoside phosphorylase (Deoxyguanosine) (EC 2.4.2.1, 2.4.2.4), encoded by xapA [b2407] or deoD [b4384]. Rhea 27741, 27738; KEGG R01969; MetaNetX MNXR103346.
- Deoxyinosine + Phosphate <-> 2-Deoxy-D-ribose 1-phosphate + Hypoxanthine in the cytosol. Purine-nucleoside phosphorylase (Deoxyinosine) (EC 2.4.2.1, 2.4.2.4), encoded by deoD [b4384] or xapA [b2407]. Rhea 27750, 27751; KEGG R02748; MetaNetX MNXR103348.
- Phosphate + Thymidine <-> 2-Deoxy-D-ribose 1-phosphate + Thymine in the cytosol. Thymidine phosphorylase (EC 2.4.2.4, 2.4.2.2), encoded by deoA [b4382]. Rhea 16040, 16038; KEGG R01570; MetaNetX MNXR104887.
- Hypoxanthine + 5-Phospho-alpha-D-ribose 1-diphosphate -> IMP + Diphosphate in the cytosol. Hypoxanthine phosphoribosyltransferase (Hypoxanthine) (EC 2.4.2.8), encoded by gpt [b0238] or hpt [b0125]. Rhea 17976, 17974; KEGG R01132; MetaNetX MNXR100752.
- H2O + IMP -> Inosine + Phosphate in the cytosol. 5'-nucleotidase (IMP) (EC 3.1.3.5, 3.1.3.99), encoded by umpG [b2744]. Rhea 27721, 27718; KEGG R01126; MetaNetX MNXR102030.
- H2O + Inosine -> Hypoxanthine + D-Ribose in the cytosol. Inosine hydrolase (EC 3.2.2.8, 3.2.2.2, 3.2.2.1), encoded by rihC [b0030]. Rhea 16658, 16657; KEGG R01770; MetaNetX MNXR100844.
- Inosine + Phosphate <-> Hypoxanthine + Alpha-D-Ribose 1-phosphate in the cytosol. Purine-nucleoside phosphorylase (Inosine) (EC 2.4.2.15, 2.4.2.1), encoded by xapA [b2407] or deoD [b4384]. Rhea 27649, 27647; KEGG R01863; MetaNetX MNXR103347.
- Guanosine + Phosphate <-> Guanine + Alpha-D-Ribose 1-phosphate in the cytosol. Purine-nucleoside phosphorylase (Guanosine) (EC 2.4.2.15, 2.4.2.1), encoded by xapA [b2407] or deoD [b4384]. Rhea 13236, 13234; KEGG R02147; MetaNetX MNXR103345.
- Guanine + H2O + H+ -> Ammonium + Xanthine in the cytosol. Guanine deaminase (EC 3.5.4.3), encoded by guaD [b2883]. Rhea 14665, 14667; KEGG R01676; MetaNetX MNXR100464.
- H2O + Nicotinamide adenine dinucleotide + Xanthine -> H+ + Nicotinamide adenine dinucleotide - reduced + Urate in the cytosol. Xanthine dehydrogenase (EC 1.17.1.4), encoded by xdhA [b2866] and xdhC [b2868] and xdhB [b2867]. Rhea 16669, 16670; KEGG R02103; MetaNetX MNXR105225.
- 5-Phospho-alpha-D-ribose 1-diphosphate + Xanthine -> Diphosphate + Xanthosine 5'-phosphate in the cytosol. Xanthine phosphoribosyltransferase (EC 2.4.2.8, 2.4.2.22), encoded by gpt [b0238]. Rhea 10800, 10803; KEGG R02142; MetaNetX MNXR105243.
- H2O + Xanthosine 5'-phosphate -> Phosphate + Xanthosine in the cytosol. 5'-nucleotidase (XMP) (EC 3.1.3.5), encoded by umpG [b2744]. Rhea 28532, 28530; KEGG R02719; MetaNetX MNXR102029.
- H2O + Xanthosine -> D-Ribose + Xanthine in the cytosol. Xanthosine hydrolase (EC 3.2.2.1), encoded by rihC [b0030]. Rhea 27994, 27995; KEGG R02143; MetaNetX MNXR105245.
- Guanine + 5-Phospho-alpha-D-ribose 1-diphosphate -> GMP + Diphosphate in the cytosol. Guanine phosphoribosyltransferase (EC 2.4.2.8, 2.4.2.7, 2.4.2.22), encoded by hpt [b0125] or gpt [b0238]. Rhea 25427, 25426; KEGG R01229; MetaNetX MNXR100409.
- ATP + GMP <-> ADP + GDP in the cytosol. Guanylate kinase (GMP:ATP) (EC 2.7.4.8), encoded by gmk [b3648]. Rhea 20783, 20782; KEGG R00332; MetaNetX MNXR100144.
- GMP + H2O -> Guanosine + Phosphate in the cytosol. 5'-nucleotidase (GMP) (EC 3.1.3.5), encoded by umpG [b2744]. Rhea 27715, 27716; KEGG R01227; MetaNetX MNXR100381.
- ATP + Guanosine -> ADP + GMP + H+ in the cytosol. Guanosine kinase (EC 2.7.1.73), encoded by gsk [b0477]. Rhea 27711, 27710; KEGG R01228; MetaNetX MNXR100432.
- Phosphate + Uridine <-> Alpha-D-Ribose 1-phosphate + Uracil in the cytosol. Pyrimidine-nucleoside phosphorylase (uracil) (EC 2.4.2.3, 2.4.2.2), encoded by udp [b3831]. Rhea 24391, 24388; KEGG R01876; MetaNetX MNXR103377.
- 5-Phospho-alpha-D-ribose 1-diphosphate + Uracil -> Diphosphate + UMP in the cytosol. Uracil phosphoribosyltransferase (EC 2.4.2.9), encoded by upp [b2498]. Rhea 13018, 13019; KEGG R00966; MetaNetX MNXR105142.
- H2O + UMP -> Phosphate + Uridine in the cytosol. 5'-nucleotidase (UMP) (EC 3.1.3.5), encoded by umpG [b2744] or yjjG [b4374]. Rhea 29362, 29360; KEGG R00963; MetaNetX MNXR102032.
- GTP + Uridine -> GDP + H+ + UMP in the cytosol. Uridine kinase (GTP:Uridine) (EC 2.7.1.48), encoded by udk [b2066]. Rhea 27650, 27651; KEGG R00968; MetaNetX MNXR105163.
- ATP + UMP <-> ADP + UDP in the cytosol. UMP kinase (EC 2.7.4.4, 2.7.4.22, 2.7.4.14), encoded by pyrH [b0171] or cmk [b0910]. Rhea 24400, 24402; KEGG R00158; MetaNetX MNXR105118.
- ATP + Inosine -> ADP + H+ + IMP in the cytosol. Insosine kinase (EC 2.7.1.73), encoded by gsk [b0477]. Rhea 21142, 21143; KEGG R01131; MetaNetX MNXR100845.
- P1,P4-Bis(5'-adenosyl) tetraphosphate + H2O -> 2 ADP + 2 H+ in the cytosol. Ap4A hydrolase (EC 3.6.1.41), encoded by apaH [b0049]. Rhea 24254, 24253; KEGG R00125; MetaNetX MNXR95856.
- P1,P5-Bis(5'-adenosyl) pentaphosphate + H2O -> ADP + ATP + 2 H+ in the cytosol. Ap5A hydrolase (EC 3.6.1.61), encoded by apaH [b0049]. Rhea 30528, 30530; KEGG R09880; MetaNetX MNXR95859.
- ATP + H2O + H+ -> ITP + Ammonium in the cytosol. ATP amine hydrolysis (spontaneous) (EC 3.5.4.17, 3.5.4.18), spontaneous (no gene). Rhea 13038, 13040; KEGG R00088; MetaNetX MNXR96130.
- AMP + ITP <-> ADP + IDP in the cytosol. Adentylate kinase (ITP), encoded by adk [b0474]. Rhea 29868, 29870; MetaNetX MNXR95453.
- H2O + ITP -> H+ + IDP + Phosphate in the cytosol. Nucleoside-triphosphatase (ITP) (EC 3.6.1.5), encoded by yjjX [b4394] or rsgA [b4161]. Rhea 28331, 28332; KEGG R00719; MetaNetX MNXR100892.
- H2O + ITP -> H+ + IMP + Diphosphate in the cytosol. Nucleoside triphosphate pyrophosphorylase (itp) (EC 3.6.1.8, 3.6.1.-, 3.6.1.9), encoded by rdgB [b2954]. Rhea 29399, 29402; KEGG R00720; MetaNetX MNXR102056.
- CMP + H2O -> Cytosine + Alpha-D-Ribose 5-phosphate in the cytosol. CMP nucleosidase (EC 3.2.2.10), no gene assigned. MetaNetX MNXR96804.
- Cytosine + H2O + H+ -> Ammonium + Uracil in the cytosol. Cytosine deaminase (EC 3.5.4.1), encoded by codA [b0337]. Rhea 20605, 20606; KEGG R00974; MetaNetX MNXR96927.
- ATP + CMP <-> ADP + CDP in the cytosol. Cytidylate kinase (CMP) (EC 2.7.4.25, 2.7.4.14), encoded by cmk [b0910]. Rhea 11603, 11601; KEGG R00512; MetaNetX MNXR97047.
- ATP + CDP <-> ADP + CTP in the cytosol. Nucleoside-diphosphate kinase (ATP:CDP) (EC 2.7.4.6), encoded by ndk [b2518] or adk [b0474]. Rhea 25240, 25239; KEGG R00570; MetaNetX MNXR101936.
- CTP + H2O -> CDP + H+ + Phosphate in the cytosol. Nucleoside-triphosphatase (CTP) (EC 3.6.1.5, 3.6.1.15), encoded by rsgA [b4161]. Rhea 29389, 29387; KEGG R00569; MetaNetX MNXR102045.
- CDP + Reduced thioredoxin -> DCDP + H2O + Oxidized thioredoxin in the cytosol. Ribonucleoside-diphosphate reductase (CDP) (EC 1.17.4.1), encoded by ((nrdA [b2234] and nrdB [b2235]) and trxA [b3781]) or (trxC [b2582] and (nrdA [b2234] and nrdB [b2235])). KEGG R02024; MetaNetX MNXR104064.
- ATP + DCMP <-> ADP + DCDP in the cytosol. Cytidylate kinase (dCMP) (EC 2.7.4.13, 2.7.4.14, 2.7.4.25), encoded by cmk [b0910]. Rhea 25096, 25094; KEGG R01665; MetaNetX MNXR97053.
- ATP + DCDP <-> ADP + DCTP in the cytosol. Nucleoside-diphosphate kinase (ATP:dCDP) (EC 2.7.4.6), encoded by ndk [b2518] or adk [b0474]. Rhea 27678, 27681; KEGG R02326; MetaNetX MNXR101939.
- DCTP + H2O + H+ -> DUTP + Ammonium in the cytosol. DCTP deaminase (EC 3.5.4.13), encoded by dcd [b2065]. Rhea 22683, 22681; KEGG R02325; MetaNetX MNXR97201.
- DUTP + H2O -> DUMP + H+ + Diphosphate in the cytosol. DUTP diphosphatase (EC 3.6.1.-, 3.6.1.23, 3.6.1.9), encoded by dut [b3640] or nudI [b2251]. Rhea 10251, 10249; KEGG R02100; MetaNetX MNXR97822.
- DUMP + H2O -> Deoxyuridine + Phosphate in the cytosol. 5'-nucleotidase (dUMP) (EC 3.1.3.5, 3.1.3.89), encoded by yjjG [b4374] or umpG [b2744] or yfbR [b2291]. Rhea 29358, 29355; KEGG R02102; MetaNetX MNXR102028.
- ATP + Deoxyuridine -> ADP + DUMP + H+ in the cytosol. Deoxyuridine kinase (ATP:Deoxyuridine) (EC 2.7.1.145, 2.7.1.21), encoded by tdk [b1238]. Rhea 28209, 28206; KEGG R02099; MetaNetX MNXR97817.
- DUMP + 5,10-Methylenetetrahydrofolate -> 7,8-Dihydrofolate + DTMP in the cytosol. Thymidylate synthase (EC 2.1.1.45), encoded by thyA [b2827]. Rhea 12106, 12104; KEGG R02101; MetaNetX MNXR104889.
- ATP + DTMP <-> ADP + DTDP in the cytosol. DTMP kinase (EC 2.7.4.13, 2.7.4.12, 2.7.4.9), encoded by tmk [b1098]. Rhea 13520, 13518; KEGG R02094; MetaNetX MNXR97804.
- ATP + DTDP <-> ADP + DTTP in the cytosol. Nucleoside-diphosphate kinase (ATP:dTDP) (EC 2.7.4.6), encoded by adk [b0474] or ndk [b2518]. Rhea 27682, 27684; KEGG R02093; MetaNetX MNXR101937.
- DTTP + H2O -> DTMP + H+ + Diphosphate in the cytosol. Nucleoside triphosphate pyrophosphorylase (dttp) (EC 3.6.1.19, 3.6.1.9), encoded by mazG [b2781] or nudI [b2251]. Rhea 28537, 28534; KEGG R11323; MetaNetX MNXR97809.
- DTMP + H2O -> Phosphate + Thymidine in the cytosol. 5'-nucleotidase (dTMP) (EC 3.1.3.35, 3.1.3.89, 3.1.3.5), encoded by yjjG [b4374] or umpG [b2744] or yfbR [b2291]. Rhea 11081, 11083; KEGG R01569; MetaNetX MNXR102035.
- ATP + Thymidine -> ADP + DTMP + H+ in the cytosol. Thymidine kinase (ATP:thymidine) (EC 2.7.1.145, 2.7.1.21), encoded by tdk [b1238]. Rhea 19130, 19132; KEGG R01567; MetaNetX MNXR104885.
- ATP + DUMP <-> ADP + DUDP in the cytosol. Uridylate kinase (dUMP) (EC 2.7.4.13, 2.7.4.4, 2.7.4.9), encoded by pyrH [b0171]. Rhea 30658, 30655; KEGG R02098; MetaNetX MNXR105160.
- ATP + DUDP <-> ADP + DUTP in the cytosol. Nucleoside-diphosphate kinase (ATP:dUDP) (EC 2.7.4.6), encoded by adk [b0474] or ndk [b2518]. Rhea 28584, 28583; KEGG R02331; MetaNetX MNXR101938.
- DCTP + H2O -> DCMP + H+ + Diphosphate in the cytosol. Nucleoside triphosphate pyrophosphorylase (dctp) (EC 3.6.1.9, 3.6.1.12, 3.6.1.65), encoded by nudG [b1759] or nudI [b2251] or mazG [b2781]. Rhea 22637, 22636; KEGG R01668; MetaNetX MNXR97203.
- DCMP + H2O -> Deoxycytidine + Phosphate in the cytosol. 5'-nucleotidase (dCMP) (EC 3.1.3.5, 3.1.3.89), encoded by umpG [b2744] or yfbR [b2291]. Rhea 29364, 29365; KEGG R01664; MetaNetX MNXR102033.
- Deoxycytidine + H2O + H+ -> Deoxyuridine + Ammonium in the cytosol. Deoxycytidine deaminase (EC 3.5.4.5), encoded by cdd [b2143]. Rhea 13436, 13434; KEGG R02485; MetaNetX MNXR97207.
- CDP + Glutaredoxin (reduced) -> DCDP + Glutaredoxin (oxidized) + H2O in the cytosol. Ribonucleoside-diphosphate reductase (CDP) (glutaredoxin), encoded by (grxA [b0849] and (nrdF [b2676] and nrdE [b2675])) or ((nrdF [b2676] and nrdE [b2675]) and grxD [b1654]) or (grxB [b1064] and (nrdF [b2676] and nrdE [b2675])) or (grxC [b3610] and (nrdF [b2676] and nrdE [b2675])). MetaNetX MNXR104065.
- CTP + H2O -> CMP + H+ + Diphosphate in the cytosol. Nucleoside triphosphate pyrophosphorylase (ctp) (EC 3.6.1.8, 3.6.1.9, 3.6.1.65), encoded by nudG [b1759] or mazG [b2781]. Rhea 27765, 27763; KEGG R00515; MetaNetX MNXR102053.
- CTP + Flavodoxin (reduced) - obsolete -> DCTP + Flavodoxin (oxidized) - obsolete + H2O in the cytosol. Ribonucleoside-triphosphate reductase (CTP) (flavodoxin), encoded by (nrdD [b4238] and fldB [b2895] and fpr [b3924] and nrdG [b4237]) or (fldA [b0684] and nrdD [b4238]) or (nrdG [b4237] and fpr [b3924] and nrdD [b4238] and fldA [b0684]) or (nrdD [b4238] and fldB [b2895]). MetaNetX MNXR104077.
- P1,P4-Bis(5'-guanosyl) tetraphosphate + H2O -> 2 GDP + 2 H+ in the cytosol. Gp4G hydrolase, encoded by apaH [b0049]. Rhea 30204, 30205; MetaNetX MNXR100398.
- GTP + H2O + H+ -> Ammonium + XTP in the cytosol. GTP amine hydrolysis (spontaneous), spontaneous (no gene). MetaNetX MNXR100459.
- H2O + XTP -> H+ + Phosphate + XDP in the cytosol. Nucleoside-triphosphatase (XTP) (EC 3.6.1), encoded by yjjX [b4394]. Rhea 28406, 28409; MetaNetX MNXR102041.
- H2O + XTP -> H+ + Diphosphate + Xanthosine 5'-phosphate in the cytosol. Nucleoside triphosphate pyrophosphorylase (xtp) (EC 3.6.1.66, 3.6.1.-), encoded by rdgB [b2954]. Rhea 28613, 28610; KEGG R02720; MetaNetX MNXR102051.
- ATP + GDP <-> ADP + GTP in the cytosol. Nucleoside-diphosphate kinase (ATP:GDP) (EC 2.7.4.6), encoded by ndk [b2518] or adk [b0474]. Rhea 27689, 27686; KEGG R00330; MetaNetX MNXR96119.
- ATP + UDP <-> ADP + UTP in the cytosol. Nucleoside-diphosphate kinase (ATP:UDP) (EC 2.7.4.6), encoded by adk [b0474] or ndk [b2518]. Rhea 25101, 25098; KEGG R00156; MetaNetX MNXR101935.
- H2O + UTP -> H+ + Diphosphate + UMP in the cytosol. Nucleoside triphosphate pyrophosphorylase (utp) (EC 3.6.1.8, 3.6.1.9), encoded by mazG [b2781]. Rhea 29397, 29398; KEGG R00662; MetaNetX MNXR102055.
- Flavodoxin (reduced) - obsolete + UTP -> DUTP + Flavodoxin (oxidized) - obsolete + H2O in the cytosol. Ribonucleoside-triphosphate reductase (UTP) (flavodoxin), encoded by (nrdG [b4237] and fldA [b0684] and nrdD [b4238] and fpr [b3924]) or (fldB [b2895] and nrdD [b4238]) or (nrdD [b4238] and fldA [b0684]) or (nrdD [b4238] and fldB [b2895] and fpr [b3924] and nrdG [b4237]). MetaNetX MNXR104080.
- ATP + H+ + Nicotinate D-ribonucleotide <-> Deamino-NAD+ + Diphosphate in the cytosol. Nicotinate-nucleotide adenylyltransferase (EC 2.7.7.18, 2.7.7.1), encoded by nadD [b0639]. Rhea 22863, 22861; KEGG R03005; MetaNetX MNXR101978.
- AMP + H2O -> Adenosine + Phosphate in the periplasm. 5'-nucleotidase (AMP) (EC 3.1.3.5), encoded by aphA [b4055] or ushA [b0480]. Rhea 29376, 29378; KEGG R00183; MetaNetX MNXR102037.
- H2O + Xanthosine 5'-phosphate -> Phosphate + Xanthosine in the periplasm. 5'-nucleotidase (XMP) (EC 3.1.3.5), encoded by ushA [b0480] or aphA [b4055]. Rhea 28532, 28530; KEGG R02719; MetaNetX MNXR102029.
- H2O + IMP -> Inosine + Phosphate in the periplasm. 5'-nucleotidase (IMP) (EC 3.1.3.5, 3.1.3.99), encoded by ushA [b0480] or aphA [b4055]. Rhea 27721, 27718; KEGG R01126; MetaNetX MNXR102030.
- DGMP + H2O -> Deoxyguanosine + Phosphate in the periplasm. 5'-nucleotidase (dGMP) (EC 3.1.3.5, 3.1.3.89), encoded by aphA [b4055] or ushA [b0480]. Rhea 29382, 29380; KEGG R01968; MetaNetX MNXR102038.
- DIMP C10H12N4O7P + H2O -> Deoxyinosine + Phosphate in the periplasm. 5'-nucleotidase (dIMP) (periplasm), encoded by ushA [b0480] or aphA [b4055]. Rhea 29386, 29384; MetaNetX MNXR102031.
- GMP + H2O -> Guanosine + Phosphate in the periplasm. 5'-nucleotidase (GMP) (EC 3.1.3.5), encoded by ushA [b0480] or aphA [b4055]. Rhea 27715, 27716; KEGG R01227; MetaNetX MNXR100381.
- DUMP + H2O -> Deoxyuridine + Phosphate in the periplasm. 5'-nucleotidase (dUMP) (EC 3.1.3.5, 3.1.3.89), encoded by ushA [b0480] or aphA [b4055]. Rhea 29358, 29355; KEGG R02102; MetaNetX MNXR102028.
- H2O + UMP -> Phosphate + Uridine in the periplasm. 5'-nucleotidase (UMP) (EC 3.1.3.5), encoded by ushA [b0480] or aphA [b4055]. Rhea 29362, 29360; KEGG R00963; MetaNetX MNXR102032.
- DCMP + H2O -> Deoxycytidine + Phosphate in the periplasm. 5'-nucleotidase (dCMP) (EC 3.1.3.5, 3.1.3.89), encoded by ushA [b0480] or aphA [b4055]. Rhea 29364, 29365; KEGG R01664; MetaNetX MNXR102033.
- GTP + H2O -> GDP + H+ + Phosphate in the cytosol. Nucleoside-triphosphatase (GTP) (EC 3.6.1.5, 3.6.5.5, 3.6.1.15, 3.6.5.3, 3.6.5.1, 3.6.5.2, 3.6.5.6, 3.6.5.4), encoded by rsgA [b4161]. Rhea 19669, 19671; KEGG R00335; MetaNetX MNXR102043.
- GTP + H2O -> GDP + H+ + Phosphate in the periplasm. Nucleoside-triphosphatase (GTP) (periplasm) (EC 3.6.1.5, 3.6.5.5, 3.6.1.15, 3.6.5.3, 3.6.5.1, 3.6.5.2, 3.6.5.6, 3.6.5.4), encoded by appA [b0980]. Rhea 19669, 19671; KEGG R00335; MetaNetX MNXR102043.
- CMP + H2O -> Cytidine + Phosphate in the cytosol. 5'-nucleotidase (CMP) (EC 3.1.3.5, 3.1.3.91), encoded by umpG [b2744]. Rhea 29370, 29368; KEGG R00511; MetaNetX MNXR102034.
- Cytidine + H2O + H+ -> Ammonium + Uridine in the cytosol. Cytidine deaminase (EC 3.5.4.5), encoded by cdd [b2143]. Rhea 16069, 16070; KEGG R01878; MetaNetX MNXR97039.
- Cytidine + GTP -> CMP + GDP + H+ in the cytosol. Cytidine kinase (GTP) (EC 2.7.1.48, 2.7.1.213), encoded by udk [b2066]. Rhea 28165, 28164; KEGG R00517; MetaNetX MNXR97042.
- CMP + H2O -> Cytidine + Phosphate in the periplasm. 5'-nucleotidase (CMP) (EC 3.1.3.5, 3.1.3.91), encoded by ushA [b0480] or aphA [b4055]. Rhea 29370, 29368; KEGG R00511; MetaNetX MNXR102034.
- DTMP + H2O -> Phosphate + Thymidine in the periplasm. 5'-nucleotidase (dTMP) (EC 3.1.3.35, 3.1.3.89, 3.1.3.5), encoded by aphA [b4055] or ushA [b0480]. Rhea 11081, 11083; KEGG R01569; MetaNetX MNXR102035.
- DAMP + H2O -> Deoxyadenosine + Phosphate in the periplasm. 5'-nucleotidase (dAMP) (EC 3.1.3.5, 3.1.3.89), encoded by ushA [b0480] or aphA [b4055]. Rhea 29371, 29374; KEGG R02088; MetaNetX MNXR102036.
- GTP + H2O -> GMP + H+ + Diphosphate in the cytosol. Nucleoside triphosphate pyrophosphorylase (gtp) (EC 3.6.1.8, 3.6.1.-, 3.6.1.9), encoded by mutT [b0099] or mazG [b2781]. Rhea 29391, 29392; KEGG R00426; MetaNetX MNXR102052.
- ATP + H2O -> AMP + H+ + Diphosphate in the cytosol. Nucleoside triphosphate pyrophosphorylase (atp) (EC 3.6.1.8, 3.6.1.9), encoded by mazG [b2781]. Rhea 14248, 14247; KEGG R00087; MetaNetX MNXR102054.
- GTP + H2O -> Guanosine + Inorganic triphosphate in the cytosol. Nucleoside triphosphate tripolyhydrolase, encoded by dgt [b0160]. Rhea 30562, 30559; MetaNetX MNXR102058.
- ADP + Reduced thioredoxin -> DADP + H2O + Oxidized thioredoxin in the cytosol. Ribonucleoside-diphosphate reductase (ADP) (EC 1.17.4.1), encoded by (trxC [b2582] and (nrdA [b2234] and nrdB [b2235])) or ((nrdA [b2234] and nrdB [b2235]) and trxA [b3781]). KEGG R02017; MetaNetX MNXR104060.
- ATP + DAMP <-> ADP + DADP in the cytosol. Deoxyadenylate kinase (EC 2.7.4.11, 2.7.4.13, 2.7.4.3), encoded by adk [b0474]. Rhea 23100, 23103; KEGG R01547; MetaNetX MNXR96117.
- ATP + DADP <-> ADP + DATP in the cytosol. Nucleoside-diphosphate kinase (ATP:dADP) (EC 2.7.4.6), encoded by ndk [b2518] or adk [b0474]. Rhea 27675, 27674; KEGG R01137; MetaNetX MNXR101940.
- DATP + H2O + H+ -> DITP(4-) + Ammonium in the cytosol. DATP amine hydrolysis (spontaneous), spontaneous (no gene). MetaNetX MNXR97174.
- DITP(4-) + H2O -> DIDP; 2'-deoxyinosine-5'-diphosphate(3-) + H+ + Phosphate in the cytosol. Nucleoside-triphosphatase (dITP), encoded by yjjX [b4394]. Rhea 30862, 30860; MetaNetX MNXR102040.
- DITP(4-) + H2O -> DIMP C10H12N4O7P + H+ + Diphosphate in the cytosol. Nucleoside triphosphate pyrophosphorylase (ditp) (EC 3.6.1.66, 3.6.1.-), encoded by rdgB [b2954]. Rhea 28343, 28342; KEGG R03531; MetaNetX MNXR102050.
- DIMP C10H12N4O7P + H2O -> Deoxyinosine + Phosphate in the cytosol. 5'-nucleotidase (dIMP), encoded by yfbR [b2291] or umpG [b2744]. Rhea 29386, 29384; MetaNetX MNXR102031.
- DATP + H2O -> DAMP + H+ + Diphosphate in the cytosol. Nucleoside triphosphate pyrophosphorylase (datp) (EC 3.6.1.19, 3.6.1.9), encoded by nudB [b1865] or mazG [b2781]. Rhea 28336, 28337; MetaNetX MNXR97173.
- DAMP + H2O -> Deoxyadenosine + Phosphate in the cytosol. 5'-nucleotidase (dAMP) (EC 3.1.3.5, 3.1.3.89), encoded by umpG [b2744] or yfbR [b2291]. Rhea 29371, 29374; KEGG R02088; MetaNetX MNXR102036.
- Deoxyadenosine + H2O + H+ -> Deoxyinosine + Ammonium in the cytosol. Deoxyadenosine deaminase (EC 3.5.4.4), encoded by add [b1623]. Rhea 28193, 28190; KEGG R02556; MetaNetX MNXR97076.
- ADP + Glutaredoxin (reduced) -> DADP + Glutaredoxin (oxidized) + H2O in the cytosol. Ribonucleoside-diphosphate reductase (ADP) (glutaredoxin), encoded by ((nrdE [b2675] and nrdF [b2676]) and grxC [b3610]) or (grxA [b0849] and (nrdE [b2675] and nrdF [b2676])) or (grxD [b1654] and (nrdE [b2675] and nrdF [b2676])) or (grxB [b1064] and (nrdE [b2675] and nrdF [b2676])). MetaNetX MNXR104061.
- GDP + Reduced thioredoxin -> DGDP + H2O + Oxidized thioredoxin in the cytosol. Ribonucleoside-diphosphate reductase (GDP) (EC 1.17.4.1), encoded by ((nrdB [b2235] and nrdA [b2234]) and trxC [b2582]) or ((nrdB [b2235] and nrdA [b2234]) and trxA [b3781]). KEGG R02019; MetaNetX MNXR104062.
- ATP + DGMP <-> ADP + DGDP in the cytosol. Deoxyguanylate kinase (dGMP:ATP) (EC 2.7.4.13, 2.7.4.12, 2.7.4.8), encoded by gmk [b3648]. Rhea 12697, 12699; KEGG R02090; MetaNetX MNXR97320.
- ATP + DGDP <-> ADP + DGTP in the cytosol. Nucleoside-diphosphate kinase (ATP:dGDP) (EC 2.7.4.6), encoded by adk [b0474] or ndk [b2518]. Rhea 27692, 27690; KEGG R01857; MetaNetX MNXR96118.
- DGTP + H2O -> DGMP + H+ + Diphosphate in the cytosol. Nucleoside triphosphate pyrophosphorylase (dgtp) (EC 3.6.1.-, 3.6.1.19, 3.6.1.9), encoded by mazG [b2781] or mutT [b0099]. Rhea 28364, 28363; KEGG R01855; MetaNetX MNXR102049.
- DGMP + H2O -> Deoxyguanosine + Phosphate in the cytosol. 5'-nucleotidase (dGMP) (EC 3.1.3.5, 3.1.3.89), encoded by umpG [b2744] or yfbR [b2291]. Rhea 29382, 29380; KEGG R01968; MetaNetX MNXR102038.
- DGTP + H2O -> Deoxyguanosine + Inorganic triphosphate in the cytosol. Nucleoside triphosphate tripolyhydrolase (EC 3.1.5.1), encoded by dgt [b0160]. Rhea 15196, 15195; KEGG R01856; MetaNetX MNXR102057.
- GDP + Glutaredoxin (reduced) -> DGDP + Glutaredoxin (oxidized) + H2O in the cytosol. Ribonucleoside-diphosphate reductase (GDP) (glutaredoxin), encoded by (grxC [b3610] and (nrdF [b2676] and nrdE [b2675])) or (grxA [b0849] and (nrdF [b2676] and nrdE [b2675])) or ((nrdF [b2676] and nrdE [b2675]) and grxD [b1654]) or (grxB [b1064] and (nrdF [b2676] and nrdE [b2675])). MetaNetX MNXR104063.
- Reduced thioredoxin + UDP -> DUDP + H2O + Oxidized thioredoxin in the cytosol. Ribonucleoside-diphosphate reductase (UDP) (EC 1.17.4.1), encoded by (trxA [b3781] and (nrdA [b2234] and nrdB [b2235])) or ((nrdA [b2234] and nrdB [b2235]) and trxC [b2582]). KEGG R02018; MetaNetX MNXR104066.
- Glutaredoxin (reduced) + UDP -> DUDP + Glutaredoxin (oxidized) + H2O in the cytosol. Ribonucleoside-diphosphate reductase (UDP) (glutaredoxin), encoded by (grxC [b3610] and (nrdF [b2676] and nrdE [b2675])) or ((nrdF [b2676] and nrdE [b2675]) and grxD [b1654]) or ((nrdF [b2676] and nrdE [b2675]) and grxA [b0849]) or ((nrdF [b2676] and nrdE [b2675]) and grxB [b1064]). MetaNetX MNXR104067.
- ATP + Flavodoxin (reduced) - obsolete -> DATP + Flavodoxin (oxidized) - obsolete + H2O in the cytosol. Ribonucleoside-triphosphate reductase (ATP) (flavodoxin), encoded by (fldA [b0684] and nrdD [b4238]) or (fldB [b2895] and nrdD [b4238]) or (nrdG [b4237] and fldB [b2895] and fpr [b3924] and nrdD [b4238]) or (nrdG [b4237] and fpr [b3924] and nrdD [b4238] and fldA [b0684]). MetaNetX MNXR104071.
- Flavodoxin (reduced) - obsolete + GTP -> DGTP + Flavodoxin (oxidized) - obsolete + H2O in the cytosol. Ribonucleoside-triphosphate reductase (GTP) (flavodoxin), encoded by (nrdG [b4237] and fldB [b2895] and fpr [b3924] and nrdD [b4238]) or (nrdD [b4238] and fldB [b2895]) or (nrdG [b4237] and fldA [b0684] and nrdD [b4238] and fpr [b3924]) or (fldA [b0684] and nrdD [b4238]). MetaNetX MNXR104074.
- AMP + H2O -> Adenosine + Phosphate in the cytosol. 5'-nucleotidase (AMP) (EC 3.1.3.5), encoded by umpG [b2744]. Rhea 29376, 29378; KEGG R00183; MetaNetX MNXR102037.
- Adenosine + H2O + H+ -> Inosine + Ammonium in the cytosol. Adenosine deaminase (EC 3.5.4.4), encoded by add [b1623]. Rhea 24411, 24408; KEGG R01560; MetaNetX MNXR95432.
- Adenosine + ATP -> ADP + AMP + H+ in the cytosol. Adenosine kinase (EC 2.7.1.74, 2.7.1.20), encoded by adk [b0474]. Rhea 20827, 20824; KEGG R00185; MetaNetX MNXR95456.

Genes: cpdB, apt, add, adeD, adk, cyaA, nudE, amn, apaH, codA, cdd, udk, cmk, dcd, gmk, tmk, tdk, deoA, deoD, dut, nudI, gsk, guaD, hpt, gpt, xdhB, xdhA, xdhC, rihC, ndk, nadD, yjjG, umpG, yfbR, aphA, ushA, yjjX, rsgA, appA, mazG, mutT, rdgB, nudG, nudB, dgt, dosP, trxC, nrdA, nrdB, trxA, nrdE, nrdF, grxC, grxA, grxD, grxB, xapA, fldA, nrdD, fldB, nrdG, fpr, udp, thyA, upp, pyrH

Subsystem: Nucleotide Salvage Pathway